Pathway figure: Sphingosine-1-phosphate Acting via the S1P1 Receptor is a Downstream Signaling Pathway in Ceramide-Induced Hyperalgesia
Paper: Sphingosine-1-phosphate Acting via the S1P1 Receptor is a Downstream Signaling Pathway in Ceramide-Induced Hyperalgesia. Tim Doyle, et al. Neurosci Lett. ;499(1):4-8. PMC3119782, F4
Possible Homo sapiens genes, matched automatically to the figure's text: S1PR1, SKI, TNFRSF1A, SPHK1, S1PR4, S1PR2, S1PR3, TNF, S1PR5

Caption: Intraplantar injection of ceramide induces formation of TNF-α which in turn, activates sphingosine kinase 1 and/or 2 leading to S1P formation and subsequent activation of S1PR1.
